EC 1.14.13.113: FAD-dependent urate hydroxylase

Reaction catalysed:
- urate + NADH + O2 + H(+) = 5-hydroxyisourate + NAD(+) + H2O
Other names: FAD-dependent urate oxidase; urate hydroxylase
Comments:
- The reaction is part of the purine catabolic pathway in the bacterium Klebsiella pneumoniae.
- The enzyme is different from EC 1.7.3.3, found in most plants, which produces hydrogen peroxide.
- The product of the enzyme is a substrate for EC 3.5.2.17.
Class: Oxidoreductases (EC 1.-.-.-) > Acting on paired donors, with incorporation or reduction of molecular oxygen. The oxygen incorporated need not be derived from O2 (EC 1.14.-.-) > With NADH or NADPH as one donor, and incorporation of one atom of oxygen (EC 1.14.13.-)
Rhea reactions: urate + NADH + O2 + H(+) = 5-hydroxyisourate + NAD(+) + H2O (RHEA:27329)
Cofactors recorded on its proteins: FAD (6)
Pathways recorded on its proteins:
- Purine metabolism; urate degradation (6)

Swiss-Prot proteins (6 in 6 organisms):
- Acinetobacter baylyi (strain ATCC 33305 / BD413 / ADP1): hpxO (Q6F6Y2)
- Klebsiella oxytoca: hpxO (B5B0J6)
- Klebsiella pneumoniae: hpxO (B6D1N4)
- Klebsiella pneumoniae subsp. pneumoniae (strain ATCC 700721 / MGH 78578): hpxO (A6T923)
- Mycolicibacterium vanbaalenii (strain DSM 7251 / JCM 13017 / BCRC 16820 / KCTC 9966 / NRRL B-24157 / PYR-1) (Mycobacterium vanbaalenii): hpxO (A1TFU9)
- Xanthomonas campestris pv. campestris (strain ATCC 33913 / DSM 3586 / NCPPB 528 / LMG 568 / P 25): hpyO (Q8PDQ6)
